Copper gluconate Drug Metabolism (PW132216)

Organism: Homo sapiens
Category: Metabolic

Proteins
Solute carrier organic anion transporter family member 1B1 (SLCO1B1, Q9Y6L6)

Compounds and other labels in the diagram
Copper; Liver

Description
Copper gluconate is a drug that is not metabolized by the human body as determined by current research and biotransformer analysis. Copper gluconate passes through the liver and is then excreted from the body mainly through the kidney.

References
PMID 29126136